MNXR206025: reaction in the MetaNetX namespace

Reaction: L-lysine + L-glutamine + L-phenylalanine = Lysyl-Glutaminyl-Phenylalanine + 2 H2O
Mass and charge balanced.

The same reaction in each source database:
- VMH LYSGLNPHEr: 2 Water + Lysyl-Glutaminyl-Phenylalanine => L-glutamine + L-lysine + L-phenylalanine
